Arginine deiminase (gene ARCA, UniProt C0MD79, HMDBP12550); also called ADI, Arginine dihydrolase, AD

Organism: Streptococcus equi subsp. zooepidemicus H70
EC: 3.5.3.6

Associated metabolites:
Carbamoyl

Pathways:
Arginine biosynthesis (map00220); Biosynthesis of secondary metabolites (map01110); L-arginine degradation via ADI pathway

Gene Ontology:
Biological process: arginine catabolic process to ornithine
Cellular component: cytoplasm
Molecular function: arginine deiminase activity

References:
PMID 19325880